Enzyme: Transferred to 4.2.3.14
EC 4.1.99.8
Class: Lyases > Carbon-carbon lyases > Other carbon-carbon lyases

Comment
* Transferred entry: pinene synthase. Now EC 4.2.3.14, pinene synthase

History
* EC 4.1.99.8 created 2000, deleted 2000
